Category: CrumbsProtein;StructuralAndAdhesion
Organism: Homo sapiens
Source: Surfaceome, subclasses

Members (3):
- CRB1, CRB2, CRB3